MNXR164343: reaction in the MetaNetX namespace

Reaction: an L-cysteinyl-[PchE non-ribosomal peptide synthase] + O-(S-2-hydroxybenzoylpantetheine-4'-phosphoryl)-L-serine residue = a [PchE non-ribosomal peptide synthase] + 2 H(+) + salicyl-L-cysteinyl-[PchE non-ribosomal peptide synthas]
Mass and charge balanced.
Compounds:
- an L-cysteinyl-[PchE non-ribosomal peptide synthase] (MNXM1089772; metacycM:L-cysteinyl-PchE), C17H31N4O9PS2*2, charge 0, SMILES [*]N[C@@H](COP(=O)([O-])OCC(C)(C)[C@@H](O)C(=O)NCCC(=O)NCCSC(=O)[C@@H]([NH3+])CS)C([*])=O
- O-(S-2-hydroxybenzoylpantetheine-4'-phosphoryl)-L-serine residue (MNXM158841; chebi:86462), C21H30N3O10PS*2, charge 0, SMILES [*]N[C@@H](COP(=O)(O)OCC(C)(C)[C@@H](O)C(=O)NCCC(=O)NCCSC(=O)C1=C(O)C=CC=C1)C([*])=O
- a [PchE non-ribosomal peptide synthase] (MNXM12589; metacycM:PchE), C14H25N3O8PS*2, charge -1, SMILES [*]N[C@@H](COP(=O)([O-])OCC(C)(C)[C@@H](O)C(=O)NCCC(=O)NCCS)C([*])=O
- H(+) (MNXM1; mnx:PROTON), H, charge 1, SMILES [H+]
- salicyl-L-cysteinyl-[PchE non-ribosomal peptide synthas] (MNXM744042; metacycM:Salicyl-L-cysteinyl-PchE), C24H34N4O11PS2*2, charge -1, SMILES [*]N[C@@H](COP(=O)([O-])OCC(C)(C)[C@@H](O)C(=O)NCCC(=O)NCCSC(=O)[C@H](CS)NC(=O)C1=CC=CC=C1O)C([*])=O

The same reaction in each source database:
- MetaCyc RXN-19469: a salicyl-[PchE non-ribosomal peptide synthase] + an L-cysteinyl-[PchE non-ribosomal peptide synthase] => salicyl-L-cysteinyl-[PchE non-ribosomal peptide synthas] + a [PchE non-ribosomal peptide synthase] + H+
